AIP (aryl hydrocarbon receptor interacting protein)
Signalling relations curated in SPIKE. Organism: Homo sapiens.

- Interacts with: AHR (Y2H) [PMID 17145710]; AURKA (IP) [PMID 12244051]; HSP90AB1 (IP) [PMID 19375531]; TNNI3K (Y2H) [PMID 12721663]